MAPK14 (mitogen-activated protein kinase 14) (part 4 of 4)
Homo sapiens, CollecTRI2

Regulator class: candidate transcription cofactor
Content: signed links from curated resources and from text mining of abstracts (ExTRI2); counts in brackets are statements of an increase or a decrease

Repressed targets, continued:
- CDK3: ExTRI2; PMID 31075266
- ILK: ExTRI2 (1 up, 2 down); PMID 19147542, 15831470
- KRT19 (keratin 19): ExTRI2 (1 up, 1 down); PMID 16697418, 16796888
- CASQ2: ExTRI2; PMID 20525644
- CD34: ExTRI2 (0 up, 2 down); PMID 12139758, 11840268
- SIRT6 (sirtuin 6): ExTRI2; PMID 35690101
- AQP5: ExTRI2 (3 up, 6 down); PMID 20362698, 22809117, 36006764, 30127927, 20522648, 28088675, 27229103
- COL2A1: ExTRI2 (0 up, 2 down); PMID 11037878
- RBPJ: ExTRI2 (1 up, 1 down); PMID 22302987, 21731759
- CLDN2: ExTRI2 (0 up, 2 down); PMID 33419064, 35430508
- EFEMP1: ExTRI2 (0 up, 4 down); PMID 25548290
- STRA8: ExTRI2; PMID 20739663
- IGFBP3: ExTRI2 (1 up, 2 down); PMID 25073020, 25967972
- MYF6: ExTRI2 (1 up, 3 down); PMID 30777932, 14739931
- IHH: ExTRI2 (1 up, 1 down); PMID 15389630, 17067574
- OSCAR: ExTRI2 (1 up, 1 down); PMID 12695521, 29620250
- GABARAP: ExTRI2; PMID 17159917
- MIR145 (microRNA 145): ExTRI2 (0 up, 3 down); PMID 23175675, 29156696, 23482664, 30586667
- MAP2K2: ExTRI2; PMID 11259586
- SIRT1: ExTRI2 (3 up, 3 down); PMID 27871084, 28356158, 36280629, 26335302, 30860857, 28017962, 23868084
- PLCD1: ExTRI2; PMID 26643908
- MMP28: ExTRI2 (1 up, 1 down); PMID 21814216, 22292067
- SREBF1 (sterol regulatory element binding transcription factor 1): ExTRI2 (0 up, 2 down); PMID 17172644, 25008074, 22384276
- MAP2K1: ExTRI2; PMID 11259586
- SLC40A1: ExTRI2; PMID 27445333
- DSG3: ExTRI2 (0 up, 2 down); PMID 32929328, 21078676
- BMI1: ExTRI2 (2 up, 3 down); PMID 26573508, 21305053, 31244991, 23197859
- AANAT (aralkylamine N-acetyltransferase): ExTRI2 (1 up, 1 down); PMID 14617573
- TAGLN: ExTRI2 (1 up, 1 down); PMID 25796412, 23175675
- ADAMTS13: ExTRI2; PMID 38177376
- SDC2: ExTRI2; PMID 22493442
- GRIA1: ExTRI2; PMID 31904546
- NR3C1 (nuclear receptor subfamily 3 group C member 1): ExTRI2 (2 up, 3 down); PMID 35328742, 19185581, 19729027, 14699442, 36811108, 18441395, 18021564, 8823500 and 2 more
- ADIPOQ: ExTRI2 (1 up, 2 down); PMID 27807394, 22868830, 15304336, 27497962
- FRZB: ExTRI2; PMID 31080114
- APOA1: ExTRI2 (1 up, 3 down); PMID 29442267, 16475830, 27896567, 32685494
- MAOA: ExTRI2 (0 up, 6 down); PMID 19539632, 22382901, 19650872
- SLC8A3: ExTRI2; PMID 22708976, 32326436
- LGALS1: ExTRI2 (1 up, 1 down); PMID 15663199, 33599733, 38192129
- DNAH8: ExTRI2 (1 up, 3 down); PMID 12957788, 17234967, 9582326
- CHRNA7: ExTRI2 (1 up, 2 down); PMID 31904546, 30217465
- CD1C: ExTRI2; PMID 19720761
- HBE1: ExTRI2; PMID 1406669
- DUSP5: ExTRI2; PMID 23065818
- ID1: ExTRI2 (1 up, 2 down); PMID 31777585, 15940369
- EEF2K: ExTRI2; PMID 18988891
- ALB: ExTRI2 (0 up, 2 down); PMID 30405726, 16313754
- HBP1: ExTRI2 (3 up, 3 down); PMID 20739663, 14612426, 32549582, 23859194
- CEMIP: ExTRI2 (1 up, 1 down); PMID 33669634
- TH: ExTRI2 (1 up, 1 down); PMID 33507465, 15541904, 9753620
- ITGB2: ExTRI2 (1 up, 1 down); PMID 10338395, 10772916
- SIGIRR: ExTRI2 (0 up, 4 down); PMID 24821721
- CYP1B1: ExTRI2 (1 up, 2 down); PMID 25315223, 25233930
- SLC1A3: ExTRI2 (1 up, 1 down); PMID 21165549, 19409222, 25052197
- SOX2: ExTRI2 (1 up, 1 down); PMID 23271722, 35103981, 26025760
- PAX7: ExTRI2 (0 up, 6 down); PMID 21220942, 22328527, 20887952
- TCF3: ExTRI2 (1 up, 2 down); PMID 16272318, 15159407, 36443297, 20219523
- GRIA2 (glutamate ionotropic receptor AMPA type subunit 2): ExTRI2 (1 up, 1 down); PMID 31904546, 29422059, 25172309
- DUSP4 (dual specificity phosphatase 4): ExTRI2 (1 up, 3 down); PMID 21325296, 34236463, 25204653, 22993413
- RNASE1: ExTRI2; PMID 33178683, 37189117
- FGF10 (fibroblast growth factor 10): ExTRI2; PMID 23460641
- RBP1: ExTRI2; PMID 22308028
- CYP3A4: ExTRI2 (1 up, 1 down); PMID 30587336, 15205382
- HNRNPA1: ExTRI2 (1 up, 1 down); PMID 19430204
- FOXP3: ExTRI2 (0 up, 2 down); PMID 32484796, 19235539, 24980778, 30496353, 34126056
- DDX5: ExTRI2; PMID 36271146
- CNN1: ExTRI2 (1 up, 1 down); PMID 23175675, 11439113
- NODAL: ExTRI2; PMID 18437159
- RARA: ExTRI2 (0 up, 2 down); PMID 22308028, 22354283
- PLAUR: ExTRI2 (2 up, 2 down); PMID 10766865, 19433314, 15031672, 11294892, 9635917
- GDF10: ExTRI2 (0 up, 2 down); PMID 19998334
- PPARGC1B: ExTRI2 (0 up, 2 down); PMID 17172644
- VDAC1: ExTRI2 (1 up, 1 down); PMID 35255899, 18072194
- ERBB2: ExTRI2 (1 up, 2 down); PMID 28160858, 29434871
- TXNRD1: ExTRI2 (2 up, 2 down); PMID 26236385, 32342591, 25683399
- SCARB1: ExTRI2 (0 up, 2 down); PMID 27350202
- BTG2: ExTRI2; PMID 34707603
- RIPK3 (receptor interacting serine/threonine kinase 3): ExTRI2; PMID 29391237
- CLDN18: ExTRI2; PMID 33588817
- MAPK3: ExTRI2 (1 up, 2 down); PMID 12012331, 17640970, 9155017, 24920040, 11238443
- ACSM3 (acyl-CoA synthetase medium chain family member 3): ExTRI2; PMID 38191811
- HOXD3 (homeobox D3): ExTRI2; PMID 19472184
- SSRP1: ExTRI2; PMID 14612426
- PA2G4: ExTRI2; PMID 22576745
- MIR27B: ExTRI2 (0 up, 2 down); PMID 27252405
- DUSP16 (dual specificity phosphatase 16): ExTRI2; PMID 36335128
- ABCG1: ExTRI2 (3 up, 2 down); PMID 19713213, 35902881, 28791414
- HDAC4 (histone deacetylase 4): ExTRI2 (1 up, 3 down); PMID 33215410, 25447540
- MAP1LC3B: ExTRI2 (1 up, 1 down); PMID 24874742, 30873870
- SYNPO: ExTRI2; PMID 25503727
- CIRBP: ExTRI2; PMID 23001445
- GSK3B: ExTRI2 (1 up, 3 down); PMID 14647429, 25937997, 31292604, 26116440, 19101521, 18946023
- IL27: ExTRI2 (1 up, 2 down); PMID 30541887, 29358273
- MAFA: ExTRI2 (1 up, 2 down); PMID 26287126, 19407223, 15963504
- RAB7B: ExTRI2; PMID 19587007
- MIR374B: ExTRI2; PMID 26713602
- PSIP1: ExTRI2 (1 up, 1 down); PMID 17651887, 18708362
- ERBB3: ExTRI2 (0 up, 2 down); PMID 22579651, 29434871
- RMDN3: ExTRI2; PMID 25496818
- TPSAB1: ExTRI2 (1 up, 1 down); PMID 29854833, 16750902
- MUC4: ExTRI2 (4 up, 2 down); PMID 28049186, 20423995
- PRKCA: ExTRI2 (1 up, 1 down); PMID 19740326, 14602083, 10471327
- NRF1: ExTRI2; PMID 23257354, 17883938
- BECN1: ExTRI2 (3 up, 4 down); PMID 37480108, 30242669, 36522638, 20574924, 25295079, 30873870, 28235485, 24733562 and 1 more
- TNFRSF12A: ExTRI2 (1 up, 1 down); PMID 38007933, 35140605
- BCL10: ExTRI2 (1 up, 1 down); PMID 32683230, 28158919
- USP22: ExTRI2 (0 up, 3 down); PMID 26171149, 35356205, 37488049
- FASN: ExTRI2 (1 up, 2 down); PMID 22075919, 23269672, 19107852
- DLG4: ExTRI2; PMID 31904546
- CLDN5 (claudin 5): ExTRI2; PMID 30622526
- PDCD4: ExTRI2 (0 up, 3 down); PMID 34917890, 23891589
- CARD9 (caspase recruitment domain family member 9): ExTRI2; PMID 32683230
- TAC1: ExTRI2 (0 up, 2 down); PMID 31632551, 22384199
- APOBEC3G: ExTRI2; PMID 31432386
- CDC25C: ExTRI2 (1 up, 2 down); PMID 14960237, 16488126, 15200121, 27998766
- SMAD4: ExTRI2 (0 up, 2 down); PMID 17366784, 35705140
- PROM1: ExTRI2; PMID 36672696
- CYP2J2: ExTRI2; PMID 20180943
- PTPN11: ExTRI2 (1 up, 1 down); PMID 10514514, 27536485
- FOXM1: ExTRI2 (0 up, 2 down); PMID 22802261, 20023695, 19584293
- ACTN1: ExTRI2; PMID 18314011
- LPAR4 (lysophosphatidic acid receptor 4): ExTRI2; PMID 37394586
- AQP7: ExTRI2 (0 up, 2 down); PMID 34303707, 34779127
- PDGFRA: ExTRI2 (1 up, 1 down); PMID 10807932, 11159015, 20090302
- FHIT: ExTRI2 (2 up, 2 down); PMID 30614034, 23000346
- GNPAT (glyceronephosphate O-acyltransferase): ExTRI2; PMID 30496826
- EGR2: ExTRI2 (1 up, 2 down); PMID 20696161, 12970165, 22511272, 22623660, 22915601
- MAP3K7: ExTRI2 (3 up, 4 down); PMID 14592977, 30210577, 18758450, 19393267, 14670075, 21308681, 23836897, 15590691
- ACOX1: ExTRI2; PMID 35904817
- P4HA1: ExTRI2; PMID 24080182
- SYCP3: ExTRI2; PMID 20739663
- NFE2: ExTRI2 (1 up, 1 down); PMID 34715142, 31302002
- SOD1: ExTRI2 (1 up, 1 down); PMID 26308156, 22139847, 36844840
- CCNB2: ExTRI2 (0 up, 2 down); PMID 25752290
- SLC9A1: ExTRI2 (5 up, 6 down); PMID 30721701, 31181118, 18953413, 30816666, 11604491, 17332506, 17982256, 16380078 and 1 more
- EPHB1: ExTRI2 (2 up, 2 down); PMID 27470331, 12559954, 32601776, 9804610
- VEGFB: ExTRI2; PMID 38026443
- TERF1: ExTRI2 (0 up, 2 down); PMID 23042912
- KAT2B: ExTRI2; PMID 35712465
- RIPK1: ExTRI2 (1 up, 1 down); PMID 29899110, 26370247
- KCNN3: ExTRI2 (0 up, 2 down); PMID 31415760, 30188871
- EIF2AK3: ExTRI2 (1 up, 1 down); PMID 33786627, 19998334
- ITGB5: ExTRI2; PMID 35705140
- NFATC2: ExTRI2; PMID 22859305
- ASPM (assembly factor for spindle microtubules): ExTRI2 (0 up, 2 down); PMID 18728014
- FFAR4: ExTRI2; PMID 31322778
- KLF15: ExTRI2 (0 up, 2 down); PMID 34802421
- MAPK12: ExTRI2 (0 up, 2 down); PMID 17724032
- EIF2A: ExTRI2 (1 up, 1 down); PMID 24874742, 30957188, 19998334
- DDIT4: ExTRI2 (1 up, 1 down); PMID 34175899, 34614448, 33962393
- ABCC1: ExTRI2 (0 up, 2 down); PMID 35887010, 23125179
- THY1: ExTRI2; PMID 36672696, 11357881
- SCN4A: ExTRI2; PMID 27058411
- TIMP2: ExTRI2 (2 up, 2 down); PMID 11823524, 26474590, 25250801, 23811101
- PPARA: ExTRI2 (3 up, 5 down); PMID 26073326, 17439719, 11577087, 17883938, 35714651, 11082155, 35705140, 16936205 and 2 more
- MEF2D: ExTRI2; PMID 25217591
- GPC3: ExTRI2; PMID 24454751
- ABCA1: ExTRI2 (8 up, 9 down); PMID 22711909, 20101560, 36251137, 35902881, 30131353, 16492740, 32685494, 28801370 and 2 more
- MVP: ExTRI2 (0 up, 3 down); PMID 21165580, 23125179
- IL6ST: ExTRI2 (0 up, 3 down); PMID 4044227, 24504821
- SNCA (synuclein alpha): ExTRI2 (1 up, 3 down); PMID 30589944, 29039448, 12868068
- TGFB3: ExTRI2 (1 up, 2 down); PMID 18039789, 16891311, 35490492
- G6PD (glucose-6-phosphate dehydrogenase): ExTRI2; PMID 16210322
- OSBPL8: ExTRI2; PMID 24333576
- BCL2: ExTRI2 (19 up, 27 down); PMID 25858412, 30301877, 20337986, 14749328, 12509443, 31432386, 16272691, 33652909 and 48 more
- ACP5 (acid phosphatase 5, tartrate resistant): ExTRI2; PMID 29620250
- SCN8A: ExTRI2 (0 up, 5 down); PMID 16014723, 20530479
- SLC26A6: ExTRI2; PMID 30119655
- MIR31: ExTRI2; PMID 27926494, 29402939
- PLN: ExTRI2; PMID 28222421
- CLDN1: ExTRI2 (2 up, 5 down); PMID 31404237, 14681054, 15826721, 18031476, 31572482, 36558058
- CDC20: ExTRI2 (2 up, 2 down); PMID 20054826
- CCNA2: ExTRI2 (1 up, 6 down); PMID 29382922, 15056732, 15870258, 10681583, 18473178, 15611649, 25752290, 12429981
- PPM1D: ExTRI2 (1 up, 2 down); PMID 11101524, 17219434, 16912047, 17700519
- DES: ExTRI2 (1 up, 1 down); PMID 14739931, 34750411, 21768101
- SLC27A1: ExTRI2; PMID 31152847
- MAP1LC3A: ExTRI2 (3 up, 5 down); PMID 36522638, 19121316, 20574924, 30242669, 24874742, 25295079, 25749037, 28235485 and 1 more
- VCAN: ExTRI2; PMID 18302237
- ULK1 (unc-51 like autophagy activating kinase 1): ExTRI2; PMID 22354961
- LAG3: ExTRI2; PMID 35195762
- SATB2: ExTRI2 (1 up, 1 down); PMID 21865449, 28937318
- RGS4: ExTRI2 (1 up, 1 down); PMID 22545125, 24796324
- PLAT: ExTRI2 (2 up, 5 down); PMID 18419748, 16879221, 21174002, 16343111, 26478151, 16410064, 16953813
- PSMD10: ExTRI2; PMID 23271722
- INPP5D: ExTRI2; PMID 25821223
- CCL24: ExTRI2 (0 up, 2 down); PMID 29644894, 32726138
- TPPP: ExTRI2; PMID 31631174
- SYP: ExTRI2 (0 up, 2 down); PMID 28288671, 12629164, 32062019
- TIMD4: ExTRI2 (0 up, 2 down); PMID 32251403
- ESR1: ExTRI2 (3 up, 3 down); PMID 36596279, 20974639, 21737614, 24586459, 12138194, 22825349
- MIR132: ExTRI2; PMID 32409785
- PAX6: ExTRI2 (1 up, 4 down); PMID 30526042, 24953606, 35799609, 30312604
- GNRH1: ExTRI2; PMID 30630179
- EPO (erythropoietin): ExTRI2 (2 up, 1 down); PMID 10943842, 34502385, 26601839, 22135724
- SOCS1: ExTRI2 (2 up, 4 down); PMID 32684836, 31826939, 26747838, 34629023, 29218605
- EZH2: ExTRI2; PMID 28740493, 28067271, 21278485
- ERVW-1: ExTRI2; PMID 22573555
- GATA1: ExTRI2 (1 up, 2 down); PMID 23241114, 27109512, 18805401
- CYP4F3: ExTRI2; PMID 9873686
- MIR126 (microRNA 126): ExTRI2 (2 up, 1 down); PMID 33188851, 25277191
- KCNMA1: ExTRI2; PMID 24820887
- RGS1 (regulator of G protein signaling 1): ExTRI2; PMID 34707603
- PTCH1: ExTRI2; PMID 17067574
- CD74: ExTRI2; PMID 34707603
- GH1: ExTRI2; PMID 26141394
- APLN (apelin): ExTRI2 (1 up, 2 down); PMID 25052841, 24770651
- TNFAIP6: ExTRI2 (1 up, 1 down); PMID 12823853, 38203646, 24646687
- SPI1 (Spi-1 proto-oncogene): ExTRI2 (0 up, 2 down); PMID 19850986
- MIR99A: ExTRI2; PMID 27177866
- SOD3: ExTRI2; PMID 10841522, 17015957
- CDK6: ExTRI2 (1 up, 1 down); PMID 27660267, 15795936
- SPRY2: ExTRI2 (0 up, 5 down); PMID 18713620, 19364817
- COX4I1: ExTRI2 (0 up, 2 down); PMID 23603578
- FUBP1: ExTRI2; PMID 12819782
- CDC25B: ExTRI2 (0 up, 3 down); PMID 19638579, 17548358
- PICSAR: ExTRI2 (1 up, 1 down); PMID 35491694, 27049681
- ACE: ExTRI2 (0 up, 2 down); PMID 23535237, 18403595
- REL: ExTRI2; PMID 17291992
- MAP3K4: ExTRI2; PMID 30158520, 33184917, 31346208
- GJA3: ExTRI2 (1 up, 1 down); PMID 32161481
- TRIM14: ExTRI2; PMID 36202175
- USP1: ExTRI2; PMID 33461373
- CTNND1: ExTRI2 (2 up, 1 down); PMID 25156800, 28818340
- EIF2AK2: ExTRI2; PMID 22064321
- ZKSCAN3: ExTRI2; PMID 30979895
- ATP2A2: ExTRI2; PMID 16735677
- NCAM1: ExTRI2 (1 up, 2 down); PMID 12694399, 28870505, 17431130
- SLC8A2: ExTRI2; PMID 22708976
- MIR23B: ExTRI2 (1 up, 1 down); PMID 24670789, 26839366, 29506272
- NR1H3: ExTRI2; PMID 28091615
- APP: ExTRI2 (1 up, 2 down); PMID 16269426, 37309219, 35909315, 27091974
- AQP9: ExTRI2 (1 up, 2 down); PMID 29523003, 22886825
- MET: ExTRI2 (2 up, 2 down); PMID 23024367
- MAPK8: ExTRI2 (15 up, 21 down); PMID 28782507, 33786627, 28661486, 12112010, 30184500, 37849727, 20025124, 35350782 and 24 more
- GRIN2A: ExTRI2 (1 up, 1 down); PMID 31904546, 32475008
- CDX2: ExTRI2; PMID 24501326, 11283019
- CCN3: ExTRI2; PMID 21618206
- CIITA (class II major histocompatibility complex transactivator): ExTRI2 (0 up, 6 down); PMID 16785500, 28209712
- CDH5: ExTRI2 (1 up, 2 down); PMID 12095140, 30339838, 28842382, 20181932, 21632882, 32468064
- MIR216B: ExTRI2; PMID 33051781
- LMOD1: ExTRI2; PMID 23175675
- TBXA2R: ExTRI2; PMID 18769070
- CHRFAM7A: ExTRI2 (0 up, 2 down); PMID 35100606
- GRIN1: ExTRI2 (1 up, 1 down); PMID 31904546, 32475008
- WDR48: ExTRI2; PMID 33461373
- TJP1: ExTRI2 (4 up, 5 down); PMID 23856837, 28803254, 21098640, 19264897, 25435485, 29200841, 31771816, 26359454 and 6 more
- CFTR: ExTRI2; PMID 28874823, 15944206, 30119655
- RAF1: ExTRI2 (0 up, 3 down); PMID 22700586, 10037150, 35317262
- TP63: ExTRI2; PMID 30301786
- KLF6: ExTRI2; PMID 22486562
- SACK1H: ExTRI2 (1 up, 1 down); PMID 26876574
- HDAC8: ExTRI2; PMID 26912657
- STAT5A (signal transducer and activator of transcription 5A): ExTRI2; PMID 35748981
- DNMT1: ExTRI2 (0 up, 2 down); PMID 30405726, 30363984, 26840621, 23687305
- SCGB3A2: ExTRI2; PMID 18978304
- DUSP10: ExTRI2 (0 up, 3 down); PMID 32509173, 30967582, 32014456
- KCND3: ExTRI2 (0 up, 2 down); PMID 22266351, 18789946
- TREM2: ExTRI2; PMID 34707603
- EIF4EBP1: ExTRI2; PMID 12618431, 21903942, 12071973
- C16orf82 (chromosome 16 open reading frame 82): ExTRI2; PMID 33003486
- HAMP: ExTRI2 (2 up, 1 down); PMID 26915800, 27667162
- GSS: ExTRI2; PMID 20128681
- SP1: ExTRI2; PMID 24821721
- CYP2E1: ExTRI2 (2 up, 2 down); PMID 28385499, 22486562, 15980059
- UCP2: ExTRI2 (2 up, 3 down); PMID 18795068, 30541946, 17073824, 34890296, 19762685
- MIR381: ExTRI2; PMID 32492888
- CTSS: ExTRI2; PMID 34077394
- MLKL (mixed lineage kinase domain like pseudokinase): ExTRI2; PMID 29391237
- FBXL16: ExTRI2; PMID 34818544
- TAS1R1: ExTRI2 (1 up, 1 down); PMID 21518860, 30541887
- KL: ExTRI2; PMID 20571281, 36898573
- HTRA1: ExTRI2; PMID 24907345
- BIRC5: ExTRI2; PMID 17105401
- XIAP (X-linked inhibitor of apoptosis): ExTRI2 (1 up, 1 down); PMID 30801954, 29899110
- MIR519D: ExTRI2 (0 up, 3 down); PMID 25404641, 30473753
- GRIN2B: ExTRI2; PMID 31904546
- AQP3: ExTRI2 (2 up, 5 down); PMID 23041062, 25914463, 19619514, 23593143, 36558058, 35035244
- AGTR2: ExTRI2 (1 up, 1 down); PMID 23460581, 27765882
- NLK: ExTRI2; PMID 22027747
- PHB1: ExTRI2 (1 up, 1 down); PMID 26136468, 16534743
- MAPK9: ExTRI2; PMID 9731042
- THBD: ExTRI2; PMID 20116378
- GJB1 (gap junction protein beta 1): ExTRI2 (0 up, 3 down); PMID 14681054, 15826721, 29116012
- CCNB1: ExTRI2 (1 up, 4 down); PMID 37454120, 23354775, 28166285, 12429981, 25752290, 27998766
- ARSB: ExTRI2; PMID 10100301
- FSTL1: ExTRI2; PMID 34190406
- BCRP1: ExTRI2; PMID 22952942
- HSP90AA1: ExTRI2 (1 up, 2 down); PMID 12903443, 27222013

Targets with no sign in the literature, given a positive sign by the database's default rules (173):
- AATF: ExTRI2; PMID 35614983
- ABCG2: ExTRI2; PMID 22573555
- ACHE: ExTRI2; PMID 26299326
- AMOT: ExTRI2; PMID 36244032
- AQP8: ExTRI2; PMID 36792433
- ARHGEF12: ExTRI2; PMID 31467124
- ATF1: ExTRI2; PMID 8887554, 17077290
- BTK: ExTRI2; PMID 16517732
- CALM1: ExTRI2; PMID 17291992
- CCN4: ExTRI2; PMID 18256287
- CCNG2: ExTRI2; PMID 18025271
- CD24: ExTRI2; PMID 18437159
- CD63: ExTRI2; PMID 22722613
- CDK5RAP3: ExTRI2; PMID 21283629
- CDT1: ExTRI2; PMID 21930785
- CEBPE: ExTRI2; PMID 15677566
- CGA: ExTRI2; PMID 22573555
- CLEC2D: ExTRI2; PMID 20415786
- COL11A2: ExTRI2; PMID 37087586
- CPOX: ExTRI2; PMID 22403345
- CREBZF (CREB/ATF bZIP transcription factor): ExTRI2; PMID 28539269
- CRTC2: ExTRI2; PMID 30782776
- CYLD: ExTRI2; PMID 21573132, 28374134
- CYP2B6: ExTRI2; PMID 23539296
- DAPK1: ExTRI2; PMID 37480108
- DDAH1: ExTRI2; PMID 29207068
- DDB2: ExTRI2; PMID 22336944
- DDX21: ExTRI2; PMID 34255976
- DICER1: ExTRI2; PMID 27216190
- DIO2: ExTRI2; PMID 23257354
- DMPK: ExTRI2; PMID 12130568
- DNMT3B: ExTRI2; PMID 23397112
- DPT: ExTRI2; PMID 24909373
- E2F2: ExTRI2; PMID 18256287
- EEA1: ExTRI2; PMID 16138080
- EHF (ETS homologous factor): ExTRI2; PMID 17627613
- ERFE: ExTRI2; PMID 23866690
- ETV6: ExTRI2; PMID 12435397
- FGFR1: ExTRI2; PMID 18411303
- FHL2: ExTRI2; PMID 18224250
- FNDC5: ExTRI2; PMID 23866690
- GALR3: ExTRI2; PMID 32841709
- GATA6: ExTRI2; PMID 26025760
- GCH1: ExTRI2; PMID 16149046
- GCK: ExTRI2; PMID 19246396
- GOSR1: ExTRI2; PMID 21482740
- GPX3: ExTRI2; PMID 21995449
- GRK2: ExTRI2; PMID 37269155
- GSN: ExTRI2; PMID 24505034
- HCN2 (hyperpolarization activated cyclic nucleotide gated potassium and sodium channel 2): ExTRI2; PMID 22985562
- HCN4: ExTRI2; PMID 22985562
- HDAC2: ExTRI2; PMID 30363984
- HMGCR: ExTRI2; PMID 18031790
- HNF1A: ExTRI2; PMID 27663646
- HSPD1: ExTRI2; PMID 25655298, 19079690
- HTRA2: ExTRI2; PMID 21701498
- IARS1: ExTRI2; PMID 30905780
- ID2 (inhibitor of DNA binding 2): ExTRI2; PMID 18437159
- IFNL1: ExTRI2; PMID 25473098
- IL19 (interleukin 19): ExTRI2; PMID 34932373
- IL34 (interleukin 34): ExTRI2; PMID 28474064
- IL36G: ExTRI2; PMID 36040155
- IPO7: ExTRI2; PMID 37004548
- ITPR1: ExTRI2; PMID 22643045
- JAK2: ExTRI2; PMID 27068033
- JAZF1: ExTRI2; PMID 35328741
- JUP: ExTRI2; PMID 37328487
- KCNH8: ExTRI2; PMID 35614983
- KCNJ3: ExTRI2; PMID 21370032
- KCNN2: ExTRI2; PMID 30188871
- KLF2: ExTRI2; PMID 12897154
- KLHL20: ExTRI2; PMID 21670212
- KPTN: ExTRI2; PMID 22152295
- LAP3: ExTRI2; PMID 35941558
- LMCD1: ExTRI2; PMID 20175653
- LPL (lipoprotein lipase): ExTRI2; PMID 20414969, 21701827
- MAF: ExTRI2; PMID 15963504
- MALAT1: ExTRI2; PMID 20463230
- MAP3K3: ExTRI2; PMID 32750754
- MAP3K8: ExTRI2; PMID 30463908, 33462263
- MEF2B: ExTRI2; PMID 9858528
- MIR130A: ExTRI2; PMID 34831070
- MKNK2: ExTRI2; PMID 17903173, 17130135
- MTAP (methylthioadenosine phosphorylase): ExTRI2; PMID 31557475
- MTTP: ExTRI2; PMID 12716735
- MUC16: ExTRI2; PMID 22977714
- NCK1: ExTRI2; PMID 24670066
- NFKBIZ (NFKB inhibitor zeta): ExTRI2; PMID 31622687
- NGB: ExTRI2; PMID 21335947
- NR1I3: ExTRI2; PMID 23539296
- OGT: ExTRI2; PMID 18353774
- OPRL1: ExTRI2; PMID 30665329
- ORMDL3 (ORMDL sphingolipid biosynthesis regulator 3): ExTRI2; PMID 36171179
- OXTR: ExTRI2; PMID 17348037, 25342173
- P3H2: ExTRI2; PMID 33918807
- PABPC1: ExTRI2; PMID 18467502
- PAK1: ExTRI2; PMID 37759961
- PAPSS2: ExTRI2; PMID 27929080
- PBK: ExTRI2; PMID 28404919
- PCSK9: ExTRI2; PMID 27663646
- PDCD1: ExTRI2; PMID 20725863
- PDGFA: ExTRI2; PMID 37520371
- PGF: ExTRI2; PMID 26167115
- PGP: ExTRI2; PMID 26677173, 31177627
- PIM3: ExTRI2; PMID 28214201
- PLVAP: ExTRI2; PMID 22012329
- PNOC (prepronociceptin): ExTRI2; PMID 30665329
- PNPLA2: ExTRI2; PMID 20509000
- POU3F1: ExTRI2; PMID 22511272
- PPA1: ExTRI2; PMID 8940056
- PPP1R15A: ExTRI2; PMID 35318262
- PROS1: ExTRI2; PMID 23743147
- PTGER4: ExTRI2; PMID 23998949
- PTTG1: ExTRI2; PMID 18499365
- PVR (PVR cell adhesion molecule): ExTRI2; PMID 28197392
- QRFP: ExTRI2; PMID 24284825
- RAB5A: ExTRI2; PMID 32751991
- RAPGEF4 (Rap guanine nucleotide exchange factor 4): ExTRI2; PMID 27984207
- RBBP8: ExTRI2; PMID 29805078
- RBM7: ExTRI2; PMID 25525152
- RIPK2: ExTRI2; PMID 15724446, 18310079
- RIPK4: ExTRI2; PMID 19818768
- RPS6KA1: ExTRI2; PMID 7176218
- RPS6KA2: ExTRI2; PMID 36741009
- S100B: ExTRI2; PMID 24626220
- SAR1A: ExTRI2; PMID 36188194
- SDC1: ExTRI2; PMID 25702768
- SDCBP: ExTRI2; PMID 16322237
- SERTAD4: ExTRI2; PMID 31409188
- SHC1: ExTRI2; PMID 26043699
- SHROOM3: ExTRI2; PMID 19700666
- SLC27A6: ExTRI2; PMID 31152847
- SLC2A2: ExTRI2; PMID 10926840
- SLC2A5: ExTRI2; PMID 10926840
- SLC6A3: ExTRI2; PMID 12660249
- SORBS2: ExTRI2; PMID 36894123
- SOX13: ExTRI2; PMID 27923061
- SP3: ExTRI2; PMID 25465897
- SPX: ExTRI2; PMID 32841709
- SRY: ExTRI2; PMID 23102580, 18247374, 19753101
- STAT4 (signal transducer and activator of transcription 4): ExTRI2; PMID 12213961
- STMN1: ExTRI2; PMID 19915797
- STMN2: ExTRI2; PMID 11718727
- SUPT20H: ExTRI2; PMID 16685401
- SUV39H1 (SUV39H1 histone lysine methyltransferase): ExTRI2; PMID 27551368
- SUZ12: ExTRI2; PMID 35328741
- TAB2: ExTRI2; PMID 32189389
- TAP1: ExTRI2; PMID 14694183
- TBP: ExTRI2; PMID 11454854, 10878013
- TBX2: ExTRI2; PMID 18025091
- TCF4: ExTRI2; PMID 36443297
- TEAD1: ExTRI2; PMID 16492136
- TEK: ExTRI2; PMID 22412941
- TERT: ExTRI2; PMID 21995449
- TGFBR1: ExTRI2; PMID 25120713
- TNFSF12: ExTRI2; PMID 20082609
- TNIP1: ExTRI2; PMID 30319618
- TOP2A: ExTRI2; PMID 15753397
- TP53INP1: ExTRI2; PMID 21093163
- TPCN2: ExTRI2; PMID 24502975
- TPO: ExTRI2; PMID 29462796
- TRAF2 (TNF receptor associated factor 2): ExTRI2; PMID 21691066
- TRPM2: ExTRI2; PMID 32424838
- TSC2: ExTRI2; PMID 12582162, 30979849
- TUBB: ExTRI2; PMID 18224250
- TYMS: ExTRI2; PMID 34947902
- UGDH: ExTRI2; PMID 25465897
- USP29: ExTRI2; PMID 37304282
- VEGFD (vascular endothelial growth factor D): ExTRI2; PMID 28097087
- VIPR1 (vasoactive intestinal peptide receptor 1): ExTRI2; PMID 18555660
- YWHAQ: ExTRI2; PMID 29523821
- ZBTB7B: ExTRI2; PMID 25465897
- ZNHIT1 (zinc finger HIT-type containing 1): ExTRI2; PMID 17700068
